Pathway figure: Transcripts corresponding to most genes present in the KEGG Cell Cycle Pathway were increased in abundance in CCDs from rats on Day 2 of development of vasopressin-escape
Paper: Single-tubule RNA-Seq uncovers signaling mechanisms that defend against hyponatremia in SIADH. Jae Wook Lee, et al. Kidney Int. ;93(1):128-146. PMC5750119, F9
Automatic matches of the figure's words to Homo sapiens gene names (unchecked): SMAD2, SMAD3, MAL, BUB3, CDK7, SKP2, MYT1, CA14, MALL

Caption: Transcripts corresponding to most genes present in the KEGG Cell Cycle Pathway were increased in abundance in CCDs from rats on Day 2 of development of vasopressin-escape. Values for all four Day-2 replicates are shown as individual blocks colored to show magnitude of change (red, increased; green, decreased) as generated by Bioconductor Pathview software (https://www.bioconductor.org/packages/devel/bioc/html/pathview.html) run on R. The specific values are available in .
